MNXR192613: reaction in the MetaNetX namespace

Reaction: UDP + alpha-D-Gal-(1->4)-beta-D-Gal-(1<->1')-Cer(d18:1(4E)) = UDP-alpha-D-galactose + Galactosylceramide
Not balanced or not checked.
Compounds:
- UDP (MNXM1102128; chebi:58223), C9H11N2O12P2, charge -3, SMILES O=C1C=CN([C@@H]2O[C@H](COP(=O)([O-])OP(=O)([O-])[O-])[C@@H](O)[C@H]2O)C(=O)N1
- alpha-D-Gal-(1->4)-beta-D-Gal-(1<->1')-Cer(d18:1(4E)) (MNXM1104230; chebi:143595), C31H56NO13*, charge 0, SMILES [*]C(=O)N[C@@H](CO[C@@H]1O[C@H](CO)[C@H](O[C@H]2O[C@H](CO)[C@H](O)[C@H](O)[C@H]2O)[C@H](O)[C@H]1O)[C@H](O)/C=C/CCCCCCCCCCCCC
- UDP-alpha-D-galactose (MNXM1104754; chebi:66914), C15H22N2O17P2, charge -2, SMILES O=C1C=CN([C@@H]2O[C@H](COP(=O)([O-])OP(=O)([O-])O[C@H]3O[C@H](CO)[C@H](O)[C@H](O)[C@H]3O)[C@@H](O)[C@H]2O)C(=O)N1
- Galactosylceramide (MNXM1105960; keggC:C02686), C25H46NO8*, charge 0, SMILES [*]C(=O)N[C@@H](CO[C@@H]1O[C@H](CO)[C@H](O)[C@H](O)[C@H]1O)[C@H](O)/C=C/CCCCCCCCCCCCC
EC numbers: 2.4.1.-

The same reaction in each source database:
- KEGG R04016: Galactosylceramide + UDP-alpha-D-galactose <=> Digalactosylceramide + UDP
